Organism: Fusobacterium nucleatum subsp. nucleatum (strain ATCC 25586 / DSM 15643 / BCRC 10681 / CIP 101130 / JCM 8532 / KCTC 2640 / LMG 13131 / VPI 4355)

Member: Lipoprotein signal peptidase, gene lspA (FN0068), UniProt Q8RH46, EC 3.4.23.36
  Release of signal peptides from bacterial membrane prolipoproteins. Hydrolyzes -Xaa-Yaa-Zaa-|-(S,diacylglyceryl)Cys-, in which Xaa is hydrophobic (preferably Leu), and Yaa (Ala or Ser) and Zaa (Gly or Ala) have small, neutral side chains.
  Location: Cell inner membrane; Multi-pass membrane protein
  Function: This protein specifically catalyzes the removal of signal peptides from prolipoproteins.
  Evidence for the pathway: by sequence model

Pathway: lipoprotein biosynthesis (signal peptide cleavage) (protein modification) in Fusobacterium nucleatum subsp. nucleatum (strain ATCC 25586 / DSM 15643 / BCRC 10681 / CIP 101130 / JCM 8532 / KCTC 2640 / LMG 13131 / VPI 4355).
